A KEGG ortholog group

Reactions catalysed:
Glycerone phosphate <=> Methylglyoxal + Orthophosphate (R01016)

Pathways:
Propanoate metabolism (map00640)
Metabolic pathways (map01100)
Microbial metabolism in diverse environments (map01120)

Functional classification:
Enzymes > 4. Lyases > 4.2  Carbon-oxygen lyases > 4.2.3  Acting on phosphates > 4.2.3.3  this ortholog

The ortholog described above: methylglyoxal synthase
KEGG ortholog K01734
Symbol: mgsA
EC: 4.2.3.3

Genes in model organisms:
Escherichia coli K-12 MG1655: mgsA
Bacillus subtilis subsp. subtilis 168: mgsA

Cross-references:
COG: COG1803
GO: 0008929

References:
Totemeyer S et al. From famine to feast: the role of methylglyoxal production in Escherichia coli. Mol Microbiol 27:553-62 (1998) PMID:9489667
